High-throughput cluster 183
Organism: Saccharomyces cerevisiae S288C
Source: YHTP2008, clusters from affinity purification and mass spectrometry

Subunits:
- SSL1
- TFB1
- TFB4

Related known complex: NEF3 complex; TFIIH complex